KREMEN2: pathway-derived functional interactions
Reactome functional interaction network. Organism: Homo sapiens.

- KREMEN2 inhibits (-) [inhibition] FZD1, FZD2, WNT1, WNT8A, WNT8B.
- KREMEN2 is functionally linked, without direction, to [same complex, same reaction, shared input] LRP6.
- KREMEN2 is functionally linked, without direction, to [same complex, shared input] DKK1, DKK2.
- KREMEN2 is functionally linked, without direction, to [same reaction] SFRP1, SFRP2, SOST, WIF1, WNT3A, WNT4, WNT5A, WNT9A.
- KREMEN2 is functionally linked, without direction, to [shared input] LRP5.